Kinetic measurements of one enzymatic reaction
Homo sapiens: prostaglandin-I synthase (EC 5.3.99.4), PTGIS (Q16647). Source: Characterization of heme environment and mechanism of peroxide bond cleavage in human prostacyclin synthase (PMID 16406803).
  forward direction; tissue aorta

Reaction: PGIS + 4-Phenylimidazole <-> Enzyme-ligand complex (SABIO-RK)